diacetyl reductase [(S)-acetoin forming]
Rhea reaction RHEA:27286

Enzyme classification: EC 1.1.1.304, diacetyl reductase [(S)-acetoin forming]
Equation: (S)-acetoin + NAD(+) = diacetyl + NADH + H(+)
Participants:
- (S)-acetoin: CHEBI:15687; formula C4H8O2, charge 0; SMILES CC(=O)[C@H](C)O
- NAD(+) [NAD(1−)]: CHEBI:57540; formula C21H26N7O14P2, charge -1; SMILES NC(=O)c1ccc[n+]([C@@H]2O[C@H](COP(=O)([O-])OP(=O)([O-])OC[C@H]3O[C@@H](n4cnc5c(N)ncnc54)[C@H](O)[C@@H]3O)[C@@H](O)[C@H]2O)c1
- diacetyl [butane-2,3-dione]: CHEBI:16583; formula C4H6O2, charge 0; SMILES CC(=O)C(C)=O
- NADH [NADH(2−)]: CHEBI:57945; formula C21H27N7O14P2, charge -2; SMILES NC(=O)C1=CN([C@@H]2O[C@H](COP(=O)([O-])OP(=O)([O-])OC[C@H]3O[C@@H](n4cnc5c(N)ncnc54)[C@H](O)[C@@H]3O)[C@@H](O)[C@H]2O)C=CC1
- H(+) [hydron]: CHEBI:15378; formula H, charge 1; SMILES [H+]
Reaction SMILES (left to right): CC(=O)[C@H](C)O.NC(=O)C1=CC=C[N+]([C@@H]2O[C@H](COP(=O)([O-])OP(=O)([O-])OC[C@H]3O[C@@H](N4C=NC5=C4N=CN=C5N)[C@H](O)[C@@H]3O)[C@@H](O)[C@H]2O)=C1>>CC(=O)C(C)=O.NC(=O)C1=CN([C@@H]2O[C@H](COP(=O)([O-])OP(=O)([O-])OC[C@H]3O[C@@H](N4C=NC5=C4N=CN=C5N)[C@H](O)[C@@H]3O)[C@@H](O)[C@H]2O)C=CC1.[H+]
Status: approved, chemically balanced.
Gene Ontology function: GO:0052588 diacetyl reductase ((S)-acetoin forming) (NAD+) activity
Cross-references: MetaCyc RXN-11032; KEGG R09078
Comment: Ui, S., Okajima, Y., Mimura, A., Kanai, H., Kobayashi, T., Kudo, T. "Sequence analysis of the gene for and characterization of D-acetoin forming meso-2,3-butanediol dehydrogenase of Klebsiella pneumoniae expressed in Escherichia coli." J. Ferment. Bioeng. 83: 32-37, 1997.
Specific form of: a secondary alcohol + NAD(+) = a ketone + NADH + H(+) (RHEA:10740)

Enzymes curated in Swiss-Prot (13 proteins, 13 organisms):
- Corynebacterium glutamicum (Brevibacterium saccharolyticum): budC, L-2,3-butanediol dehydrogenase (Q9ZNN8; experimental; PMID:11577733)
- Neisseria gonorrhoeae (strain ATCC 700825 / FA 1090): budC, (R,R)-butanediol dehydrogenase (Q5FA46; experimental; PMID:33763825)
- Serratia marcescens: budC, Meso-2,3-butanediol dehydrogenase (H9XP47; experimental; PMID:23666479)
- Klebsiella pneumoniae: budC, Diacetyl reductase [(S)-acetoin forming] (Q48436)
- Klebsiella terrigena (Raoultella terrigena): budC, Diacetyl reductase [(S)-acetoin forming] (Q04520)
- Staphylococcus aureus (strain COL): butA, Diacetyl reductase [(S)-acetoin forming] (Q5HJP2)
- Staphylococcus aureus (strain MRSA252): butA, Diacetyl reductase [(S)-acetoin forming] (Q6GKH9)
- Staphylococcus aureus (strain MSSA476): butA, Diacetyl reductase [(S)-acetoin forming] (Q6GCZ8)
- Staphylococcus aureus (strain MW2): butA, Diacetyl reductase [(S)-acetoin forming] (P66776)
- Staphylococcus aureus (strain Mu50 / ATCC 700699): butA, Diacetyl reductase [(S)-acetoin forming] (P66775)
- Staphylococcus aureus (strain N315): butA, Diacetyl reductase [(S)-acetoin forming] (P99120)
- Staphylococcus epidermidis (strain ATCC 12228 / FDA PCI 1200): butA, Diacetyl reductase [(S)-acetoin forming] (Q8CQD2)
- Staphylococcus epidermidis (strain ATCC 35984 / DSM 28319 / BCRC 17069 / CCUG 31568 / BM 3577 / RP62A): butA, Diacetyl reductase [(S)-acetoin forming] (Q5HKG6)

Literature: PMID:23666479, PMID:8879540, PMID:2040298
